Targeting Signaling Pathway Networks in Several Malignant Tumors: Progresses and Challenges
Targeting Signaling Pathway Networks in Several Malignant Tumors: Progresses and Challenges. Hongdan He, et al. Front Pharmacol. 2021;12:675675. PMC8203325, F4

Schematic diagram of the NF-κB pathway. When the inflammatory factors such as tumor necrosis factor A/inteeleukin-1/Toll-like Receptors combine with the related receptors, they cause the configuration changes of the latter receptors, like RIP, NIK, or MEKKs. Then IKKs are activated, which can phosphorylate IκBα, and ubiquitination under the action of the ubiquitin ligase p-trcp. The ubiquitin ligase p-trcp can be recognized and degraded by 26S proteasome. Therefore, NF-κB can be released from the cytoplasm of NF-κB/IkBα complex, activate and expose the activate site domain, and rapidly transfer nucleus. Through P50 subunit binding with target genes, the expression of target genes such as TNF-α,IL-1.

Automatic matches of the figure's words to Homo sapiens gene names (unchecked): TNF, FADD, TRAF2, TRADD, TOLLIP, MYD88
